TRIM59 (tripartite motif containing 59)
Signalling relations curated in SPIKE. Organism: Homo sapiens.

Interacts with: ATXN1 (Y2H) [PMID 16713569]